L-threonine biosynthesis in Methanocella arvoryzae (strain DSM 22066 / NBRC 105507 / MRE50)

Class: Amino-acid biosynthesis

Sub-pathway: L-threonine from L-aspartate
Step 4 of 5: Homoserine kinase, gene thrB (UNCMA_09790), UniProt Q0W2X4, EC 2.7.1.39
  L-homoserine + ATP = O-phospho-L-homoserine + ADP + H(+) [RHEA:13985]
  Location: Cytoplasm
  Evidence for the pathway: by sequence model
